GABA-A (a4-b2-d) receptor
Type: complex
Organism: Homo sapiens
Identifier: SIGNOR-C326
Members: GABRD, GABRB2, GABRA4

Curated causal relations that act on it:
- Oxytocin (Oxytocin-neurophysin 1 proprotein) up-regulates GABA-A (a4-b2-d) receptor (complex) (indirect).
  Evidence (PMID 33536967; Homo sapiens): OT inhibits corticotropin-releasing factor (CRF) mRNA expression at the hypothalamus, resulting in antistress and anti-anxiety effects  It has been demonstrated that the inhibitory effect of OT on CRF mRNA expression is not a direct one on CRF neurons. GABAergic neurons are present in the surroundings of the PVN (peri-PVN). These GABA-projecting neurons into the PVN inhibits CRF expression via GABAA receptors
- DGC (complex: DTNB, DMD, LAMA2, NOS1, CAV3, SGCG, SNTA1, SNTB2, SNTB1, DAG1, SGCB, SGCA, SGCD, SNTG1, SNTG2, DTNA) up-regulates the quantity of GABA-A (a4-b2-d) receptor (complex) by binding.
  Evidence (PMID 22626542; Homo sapiens, neuron, glial cell): In brain, the DGC is involved in the organisation of GABA(A) receptors (GABA(A)Rs) and aquaporin-4 (AQP4)-containing protein complexes in neurons and glia, respectively. DGC-like complexes function in the postsynaptic clustering and stabilisation of GABAARs in a subset of inhibitory GABAergic synapses.
- gamma-aminobutyric acid (small molecule) up-regulates the activity of GABA-A (a4-b2-d) receptor (complex) by chemical activation.
  Evidence (PMID 18790874; Homo sapiens; brain): Gamma-Aminobutyric acid (GABA1), the major inhibitory neurotransmitter in the brain, exerts its action via ionotropic GABAA and metabotropic GABAB receptors. GABAA receptors (GABAA-Rs) are the major inhibitory receptors in the central nervous system (CNS).
- hydrogencarbonate (small molecule) up-regulates the activity of GABA-A (a4-b2-d) receptor (complex) by chemical activation.
  Evidence (PMID 26136660; Homo sapiens, neuron): The raise in the intracellular bicarbonate concentration may augment the depolarizing efflux of bicarbonate upon activation of GABAA receptors; however, both transporters also extrude chloride and thereby increase the gradient for a hyperpolarizing chloride current.
- GABRA4 (Gamma-aminobutyric acid receptor subunit alpha-4) is a component of GABA-A (a4-b2-d) receptor (complex).
  Evidence (PMID 18790874; Homo sapiens, central nervous system; brain, See table 3 for identified complexes): The assembly of GABAA-R as heteropentamers produces complex subtype heterogeneity in structure, which is the major determinant of their pharmacological profile. Evidence is greatly in favor of a pentameric receptor and most GABAA-R subtypes are formed from two copies of a single alpha, two copies of a single beta, and one copy of another subunit, such as gamma, delta, or epsilon.
- GABRB2 (Gamma-aminobutyric acid receptor subunit beta-2) is a component of GABA-A (a4-b2-d) receptor (complex).
  Evidence (PMID 18790874; Homo sapiens, central nervous system; brain, See table 3 for identified complexes): The assembly of GABAA-R as heteropentamers produces complex subtype heterogeneity in structure, which is the major determinant of their pharmacological profile. Evidence is greatly in favor of a pentameric receptor and most GABAA-R subtypes are formed from two copies of a single alpha, two copies of a single beta, and one copy of another subunit, such as gamma, delta, or epsilon.
- GABRD (Gamma-aminobutyric acid receptor subunit delta) is a component of GABA-A (a4-b2-d) receptor (complex).
  Evidence (PMID 18790874; Homo sapiens, central nervous system; brain, See table 3 for identified complexes): The assembly of GABAA-R as heteropentamers produces complex subtype heterogeneity in structure, which is the major determinant of their pharmacological profile. Evidence is greatly in favor of a pentameric receptor and most GABAA-R subtypes are formed from two copies of a single alpha, two copies of a single beta, and one copy of another subunit, such as gamma, delta, or epsilon.